OptFlux repository model iOD907: Carbon fixation pathways in prokaryotes and Propanoate metabolism and beta-Alanine metabolism
Organism: Kluyveromyces lactis NRRL Y-1140
1 reaction and 1 gene.

1. R03045 C3 (3-Hydroxypropionyl-CoA<=>Propenoyl-CoA+H2O), EC 4.2.1.116, 4.2.1.17
   C05668 3-Hydroxypropionyl-CoA <-> C00001 H2O + C00894 Propenoyl-CoA  (cytoplasmic)
   Genes: FOX2_KLULA_KLLA0E13817g
   KEGG R03045